Pathway: phytoene biosynthesis
Organism: Synechococcus elongatus (strain ATCC 33912 / PCC 7942 / FACHB-805) (Anacystis nidulans R2)

Class: Carotenoid biosynthesis

Member: 15-cis-phytoene synthase, gene crtB (Synpcc7942_1984), UniProt P37269, EC 2.5.1.32
  2 (2E,6E,10E)-geranylgeranyl diphosphate => 15-cis-phytoene + 2 diphosphate [RHEA:34475] PMID:1537409
  2 (2E,6E,10E)-geranylgeranyl diphosphate => (1R,2R,3R)-prephytoene diphosphate + diphosphate [RHEA:22296] PMID:1537409
  (1R,2R,3R)-prephytoene diphosphate => 15-cis-phytoene + diphosphate [RHEA:34479] PMID:1537409
  Cofactors: ATP, Mn(2+), Mg(2+)
